Relations of Homo sapiens LAMTOR1 in Comparative Toxicogenomics Database, through Pathway Commons

LAMTOR1 is affected by 2,2',4,4'-Tetrabromodiphenyl ether [PMID 31675489]; 2,4,6-tribromophenol [PMID 31675489]; 2,4-dibromophenyl 2,4,6-tribromophenyl ether [PMID 31675489]; 2-amino-14,16-dimethyloctadecan-3-ol [PMID 32044396]; 3,3',5,5'-tetrabromobisphenol A [PMID 31675489]; 4,4'-sulfonyldiphenol [PMID 31945527]; Bisphenol B [PMID 34186270]; FR900359 [PMID 37730182]; all-trans-retinoic acid [PMID 33167477]; bisphenol F [PMID 34186270]; cadmium dichloride [PMID 24527689]; caffeine [PMID 35688186]; coumarin [PMID 35688186]; decabromodiphenyl ether [PMID 31675489]; doxorubicin [PMID 29803840]; hexadecanoic acid [PMID 28073184]; ivermectin [PMID 32959892]; perfluorooctanoic acid [PMID 26879310]; quercetin [PMID 35688186]; valproic acid [PMID 23179753].